Reaction class: O6a-O7a:*-C1y:C6a-C7a
KEGG reaction class RC00523 (atom-type changes at the reaction centre, the different atoms and the matched atoms)

Substrate-product pairs
* L-Glutamate / L-Glutamyl-tRNA(Glu)
* L-Glutamate / L-Glutamyl-tRNA(Gln)
* Acetate / 7-O-Acetylsalutaridinol
* Acetate / 17-O-Acetylnorajmaline
* Acetate / 17-O-Acetylajmaline
* Glycine / Glycyl-tRNA(Gly)
* L-Alanine / L-Alanyl-tRNA
* L-Lysine / L-Lysyl-tRNA
* L-Lysine / L-Lysyl-tRNA(Pyl)
* L-Aspartate / L-Aspartyl-tRNA(Asp)
* L-Aspartate / L-Aspartyl-tRNA(Asn)
* L-Arginine / L-Arginyl-tRNA(Arg)
* L-Glutamine / Glutaminyl-tRNA
* L-Serine / L-Seryl-tRNA(Ser)
* L-Serine / L-Seryl-tRNA(Sec)
* L-Methionine / L-Methionyl-tRNA
* L-Tryptophan / L-Tryptophanyl-tRNA(Trp)
* L-Phenylalanine / L-Phenylalanyl-tRNA(Phe)
* L-Tyrosine / L-Tyrosyl-tRNA(Tyr)
* L-Cysteine / L-Cysteinyl-tRNA(Cys)
* L-Leucine / L-Leucyl-tRNA
* L-Histidine / L-Histidyl-tRNA(His)
* L-Proline / L-Prolyl-tRNA(Pro)
* L-Asparagine / L-Asparaginyl-tRNA(Asn)
* Fatty acid / Steryl ester
* Benzoate / Cocaine
* L-Valine / L-Valyl-tRNA(Val)
* L-Threonine / L-Threonyl-tRNA(Thr)
* Butanoic acid / Phorbol 12,13-dibutanoate
* L-Isoleucine / L-Isoleucyl-tRNA(Ile)

Reactions
* Abscisate + UDP-glucose <=> Abscisic acid glucose ester + UDP (R07575)
* 4,4'-Diaponeurosporenic acid <=> Glucosyl-4,4'-diaponeurosporenoate (R07655)
* Tropate + Tropine <=> L-Hyoscyamine + H2O (R03564)
* 1-O-Vanilloyl-beta-D-glucose + Pelargonidin 3-O-glucoside <=> Vanillate + Pelargonidin 3,7-di-O-beta-D-glucoside (R10296)
* UDP-glucose + Ferulate <=> 1-O-Feruloyl-beta-D-glucose + UDP (R08839)
* UDP-glucose + Crocetin <=> UDP + beta-D-Glucosyl crocetin (R09757)
* Chlorogenate + H2O <=> Caffeate + Quinate (R02997)
* 5-O-Caffeoylshikimic acid + H2O <=> Caffeate + Shikimate (R10701)
* UDP-glucose + Gallate <=> UDP + 1-O-Galloyl-beta-D-glucose (R03297)
* 1-O-Sinapoyl-beta-D-glucose + Cyanidin 3-O-glucoside <=> Sinapate + Cyanidin 3,5-O-diglucoside (R10261)
* Pelargonidin 3-O-glucoside + 1-O-Sinapoyl-beta-D-glucose <=> Pelargonin + Sinapate (R10298)
* Lipid IVB + H2O <=> Deacyl-lipid IVB + (R)-3-Hydroxymyristic acid (R12198)
* Quillaic acid 3-O-beta-D-xylosyl-1,3-(beta-D-galactosyl-1,2)-beta-D-glucuronide <=> Quillaic acid 3-O-beta-D-xylosyl-1,3-(beta-D-galactosyl-1,2)-beta-D-glucuronide-28-O-beta-D-fucoside (R13155)
* UDP-glucose + Indole-3-acetate <=> UDP + Indole-3-acetyl-beta-1-D-glucoside (R03094)
* UDP-glucose + beta-D-Glucosyl crocetin <=> UDP + Bis(beta-D-glucosyl) crocetin (R09758)
* 17-O-Acetylajmaline + H2O <=> Ajmaline + Acetate (R07513)
* 4'-Dephosphorylated 1-PEtN-KDO-lipid A + H2O <=> H. pylori KDO-lipid A + (R)-3-(Tetradecanoyloxy)hexadecanoic acid (R12204)
* ATP + L-Phenylalanine + tRNA(Phe) <=> AMP + Diphosphate + L-Phenylalanyl-tRNA(Phe) (R03660)
* ATP + L-Glutamate + tRNA(Gln) <=> AMP + Diphosphate + L-Glutamyl-tRNA(Gln) (R03651)
* ATP + L-Tryptophan + tRNA(Trp) <=> AMP + Diphosphate + L-Tryptophanyl-tRNA(Trp) (R03664)
* ATP + L-Asparagine + tRNA(Asn) <=> AMP + Diphosphate + L-Asparaginyl-tRNA(Asn) (R03648)
* ATP + L-Valine + tRNA(Val) <=> AMP + Diphosphate + L-Valyl-tRNA(Val) (R03665)
* UDP-glucose + trans-Cinnamate <=> UDP + trans-Cinnamoyl beta-D-glucoside (R02256)
* Phorbol 12,13-dibutanoate + H2O <=> Phorbol 13-butanoate + Butanoic acid (R04119)
* 7-O-Acetylsalutaridinol <=> Thebaine + Acetate (R04769)
* ATP + L-Lysine + tRNA(Lys) <=> AMP + Diphosphate + L-Lysyl-tRNA (R03658)
* Atropine + H2O <=> Tropine + Tropate (R03563)
* UDP-glucose + Sinapate <=> UDP + 1-O-Sinapoyl-beta-D-glucose (R02380)
* 1-O-Vanilloyl-beta-D-glucose + Cyanidin 3-O-glucoside <=> Vanillate + Cyanidin 3,7-di-O-beta-D-glucoside (R10259)
* O-Phospho-L-serine + tRNA(Cys) + ATP <=> O-Phosphoseryl-tRNA(Cys) + Diphosphate + AMP (R08576)
* ATP + Glycine + tRNA(Gly) <=> AMP + Diphosphate + Glycyl-tRNA(Gly) (R03654)
* ATP + L-Serine + tRNA(Ser) <=> AMP + Diphosphate + L-Seryl-tRNA(Ser) (R03662)
* ATP + L-Alanine + tRNA(Ala) <=> AMP + Diphosphate + L-Alanyl-tRNA (R03038)
* Mycophenolic acid O-acyl-glucuronide + H2O <=> Mycophenolate + D-Glucuronate (R10134)
* ATP + L-Serine + tRNA(Sec) <=> AMP + Diphosphate + L-Seryl-tRNA(Sec) (R08218)
* 17-O-Acetylnorajmaline + H2O <=> Norajmaline + Acetate (R05880)
* UDP-glucose + beta-D-Gentiobiosyl crocetin <=> UDP + trans-Crocetin (beta-D-glucosyl) (beta-D-gentibiosyl) ester (R09759)
* Delphinidin 3-O-glucoside + 1-O-Sinapoyl-beta-D-glucose <=> Delphinidin 3,5-diglucoside + Sinapate (R10299)
* 1-O-Vanilloyl-beta-D-glucose + Delphinidin 3-O-glucoside <=> Vanillate + Delphinidin 3,7-di-O-beta-D-glucoside (R10297)
* ATP + L-Selenomethionine + tRNA(Met) <=> AMP + Diphosphate + Selenomethionyl-tRNA(Met) (R04773)
* Quillaic acid 3-O-alpha-L-rhamnosyl-1,3-(beta-D-galactosyl-1,2)-beta-D-glucuronide <=> Quillaic acid 3-O-alpha-L-rhamnosyl-1,3-(beta-D-galactosyl-1,2)-beta-D-glucuronide-28-O-beta-D-fucoside (R13156)
* ATP + L-Isoleucine + tRNA(Ile) <=> AMP + Diphosphate + L-Isoleucyl-tRNA(Ile) (R03656)
* ATP + L-Threonine + tRNA(Thr) <=> AMP + Diphosphate + L-Threonyl-tRNA(Thr) (R03663)
* ATP + L-Aspartate + tRNA(Asn) <=> AMP + Diphosphate + L-Aspartyl-tRNA(Asn) (R03647)
* ATP + L-Glutamine + tRNA(Gln) <=> AMP + Diphosphate + Glutaminyl-tRNA (R03652)
* ATP + L-Leucine + tRNA(Leu) <=> AMP + Diphosphate + L-Leucyl-tRNA (R03657)
* Retinoate + UDP-glucuronate <=> all-trans-Retinoyl-beta-glucuronide + UDP (R02902)
* ATP + L-Pyrrolysine + tRNA(Pyl) <=> AMP + Diphosphate + L-Pyrrolysyl-tRNA(Pyl) (R08578)
* 2 Bilirubin-glucuronoside <=> Bilirubin + Bilirubin beta-diglucuronide (R00062)
* N-Substituted aminoacyl-tRNA + H2O <=> N-Substituted amino acid + tRNA (R04238)
* 2,3,2'3'-Tetrakis(3-hydroxytetradecanoyl)-D-glucosaminyl-1,6-beta-D-glucosamine 1,4'-bisphosphate + H2O <=> Deacyl-lipid IVA + (R)-3-Hydroxymyristic acid (R12199)
* 3''-O-Acetyl-ADP-D-ribose + H2O <=> ADP-ribose + Acetate (R12390)
* O-Acetyl-ADP-ribose + H2O <=> ADP-ribose + Acetate (R12391)
* Phenyllactate + UDP-glucose <=> Phenyllactylglucose + UDP (R12916)
* UDP-glucose + 4-Coumarate <=> UDP + p-Coumaroyl-D-glucose (R08534)
* Cocaine + H2O <=> Ecgonine methyl ester + Benzoate (R06728)
* Abscisic acid glucose ester + H2O <=> D-Glucose + Abscisate (R09723)
* tRNA(Glu) + L-Glutamate + ATP <=> L-Glutamyl-tRNA(Glu) + Diphosphate + AMP (R05578)
* tRNA(Asp) + L-Aspartate + ATP <=> L-Aspartyl-tRNA(Asp) + Diphosphate + AMP (R05577)
* ATP + L-Methionine + tRNA(Met) <=> AMP + Diphosphate + L-Methionyl-tRNA (R03659)
* ATP + L-Histidine + tRNA(His) <=> AMP + Diphosphate + L-Histidyl-tRNA(His) (R03655)
* ATP + L-Arginine + tRNA(Arg) <=> AMP + Diphosphate + L-Arginyl-tRNA(Arg) (R03646)
* ATP + L-Tyrosine + tRNA(Tyr) <=> AMP + Diphosphate + L-Tyrosyl-tRNA(Tyr) (R02918)
* ATP + L-Proline + tRNA(Pro) <=> AMP + Diphosphate + L-Prolyl-tRNA(Pro) (R03661)
* ATP + L-Cysteine + tRNA(Cys) <=> AMP + Diphosphate + L-Cysteinyl-tRNA(Cys) (R03650)
* ATP + L-Lysine + tRNA(Pyl) <=> AMP + Diphosphate + L-Lysyl-tRNA(Pyl) (R07646)
* Steryl ester + H2O <=> Sterol + Fatty acid (R02115)
* KDO2-lipid A + H2O <=> 3'-O-Deacylated KDO2-lipid A + (R)-3-(Tetradecanoyloxy)tetradecanoic acid (R12196)

Pathways
* Selenocompound metabolism (rn00450)
* Retinol metabolism (rn00830)
* Porphyrin metabolism (rn00860)
* Carotenoid biosynthesis (rn00906)
* Phenylpropanoid biosynthesis (rn00940)
* Tropane, piperidine and pyridine alkaloid biosynthesis (rn00960)
* Aminoacyl-tRNA biosynthesis (rn00970)
* Biosynthesis of various plant secondary metabolites (rn00999)
* Metabolic pathways (rn01100)
* Biosynthesis of secondary metabolites (rn01110)
* Microbial metabolism in diverse environments (rn01120)
* Biosynthesis of cofactors (rn01240)

Orthologs
* glucuronosyltransferase [EC:2.4.1.17] (K00699)
* carboxylesterase 1 [EC:3.1.1.1] (K01044)
* thebaine synthase [EC:4.2.99.24] (K01742)
* tyrosyl-tRNA synthetase [EC:6.1.1.1] (K01866)
* tryptophanyl-tRNA synthetase [EC:6.1.1.2] (K01867)
* threonyl-tRNA synthetase [EC:6.1.1.3] (K01868)
* leucyl-tRNA synthetase [EC:6.1.1.4] (K01869)
* isoleucyl-tRNA synthetase [EC:6.1.1.5] (K01870)
* alanyl-tRNA synthetase [EC:6.1.1.7] (K01872)
* valyl-tRNA synthetase [EC:6.1.1.9] (K01873)
* methionyl-tRNA synthetase [EC:6.1.1.10] (K01874)
* seryl-tRNA synthetase [EC:6.1.1.11] (K01875)
* aspartyl-tRNA synthetase [EC:6.1.1.12] (K01876)
* glycyl-tRNA synthetase alpha chain [EC:6.1.1.14] (K01878)
* glycyl-tRNA synthetase beta chain [EC:6.1.1.14] (K01879)
* glycyl-tRNA synthetase [EC:6.1.1.14] (K01880)
* prolyl-tRNA synthetase [EC:6.1.1.15] (K01881)
* cysteinyl-tRNA synthetase [EC:6.1.1.16] (K01883)
* cysteinyl-tRNA synthetase, unknown class [EC:6.1.1.16] (K01884)
* glutamyl-tRNA synthetase [EC:6.1.1.17] (K01885)
* glutaminyl-tRNA synthetase [EC:6.1.1.18] (K01886)
* arginyl-tRNA synthetase [EC:6.1.1.19] (K01887)
* phenylalanyl-tRNA synthetase alpha chain [EC:6.1.1.20] (K01889)
* phenylalanyl-tRNA synthetase beta chain [EC:6.1.1.20] (K01890)
* histidyl-tRNA synthetase [EC:6.1.1.21] (K01892)
* asparaginyl-tRNA synthetase [EC:6.1.1.22] (K01893)
* lysyl-tRNA synthetase, class I [EC:6.1.1.6] (K04566)
* lysyl-tRNA synthetase, class II [EC:6.1.1.6] (K04567)
* O-phosphoseryl-tRNA synthetase [EC:6.1.1.27] (K07587)
* nondiscriminating glutamyl-tRNA synthetase [EC:6.1.1.24] (K09698)
* nondiscriminating aspartyl-tRNA synthetase [EC:6.1.1.23] (K09759)
* lipid A 3-O-deacylase [EC:3.1.1.-] (K09953)
* 4,4'-diaponeurosporenoate glycosyltransferase [EC:2.4.1.-] (K10211)
* pyrrolysyl-tRNA synthetase [EC:6.1.1.26] (K11627)
* lipid A 3-O-deacylase [EC:3.1.1.-] (K12976)
* sinapate 1-glucosyltransferase [EC:2.4.1.120] (K13068)
* bifunctional glutamyl/prolyl-tRNA synthetase [EC:6.1.1.17 6.1.1.15] (K14163)
* glycyl-tRNA synthetase [EC:6.1.1.14] (K14164)
* abscisate beta-glucosyltransferase [EC:2.4.1.263] (K14595)
* beta-D-glucopyranosyl abscisate beta-glucosidase [EC:3.2.1.175] (K15748)
* cyanidin 3-O-glucoside 7-O-glucosyltransferase (acyl-glucose) [EC:2.4.1.300] (K17192)
* cyanidin 3-O-glucoside 5-O-glucosyltransferase (acyl-glucose) [EC:2.4.1.299] (K17194)
* caffeoylshikimate esterase [EC:3.1.1.-] (K18368)
* acetylajmaline esterase [EC:3.1.1.80] (K21026)
* crocetin glucosyltransferase [EC:2.4.1.271] (K21371)
* aspartyl-tRNA synthetase [EC:6.1.1.12] (K22503)
* gallate 1-beta-glucosyltransferase [EC:2.4.1.136] (K23279)
* O-acetyl-ADP-ribose deacetylase [EC:3.1.1.106] (K23518)
* ergosteryl-3beta-O-L-aspartate synthase [EC:6.1.1.12 2.3.2.37] (K24278)
* phenyllactate glucosyltransferase [EC:2.4.1.399] (K25582)
* quillaic acid 3-O-Xyl/L-Rha-1,3-(Gal-1,2)-GlcA 28-O-glycosyltransferase (K26487)
* 4-keto-6-deoxyglucose 4-dehydrogenase (K26488)
